Kinetic measurements of one enzymatic reaction
Ovis aries: L-iditol 2-dehydrogenase (EC 1.1.1.14), SORD (P07846). Source: Reversible inhibition of sheep liver sorbitol dehydrogenase by thiol compounds (PMID 8898899).
  - forward direction; tissue liver; rate law Michaelis-Menten; pH 7.4, 23.5 °C; concentration(NAD+) 0.00094 M, Vmax 0.17 s^-1, Vmax/Km(1-Thiosorbitol) 20 M^-1 s^-1, Km(1-Thiosorbitol) 0.0086 M

Reaction: NAD+ + 1-Thiosorbitol <-> NADH + H+ + 1-Thiofructose (SABIO-RK)